CTCFL: innate immunity interactions
Curated in InnateDB. Organism: Homo sapiens.

CTCFL interacts with NOTCH3 (physical association; NOTCH3 dna). chromatin immunoprecipitation assay, T cell, acute lymphoblastic leukemia cell line, PMID 24984200